Reaction: cis-aconitate [side 1] + 3 Na(+) [side 1] = cis-aconitate [side 2] + 3 Na(+) [side 2]
Mass and charge balanced. Transport between compartments.
Compounds:
- cis-aconitate (MNXM1092518; chebi:16383), C6H3O6, charge -3, SMILES O=C([O-])/C=C(/CC(=O)[O-])C(=O)[O-]
- Na(+) (MNXM27; chebi:29101), Na, charge 1, SMILES [Na+]

The same reaction in each source database:
- BiGG: 3 Sodium [extracellular] + Cis-aconitate(3-); (1Z)-prop-1-ene-1,2,3-tricarboxylat [extracellular] = 3 Sodium [cytosol] + Cis-aconitate(3-); (1Z)-prop-1-ene-1,2,3-tricarboxylat [cytosol]
- VMH: 3 Sodium [cytosol] + cis-aconitate(3-) [cytosol] => 3 Sodium [extracellular] + cis-aconitate(3-) [extracellular]

Names: Transport of Cis-Aconitate, Extracellular

Source identifiers: BiGG HC00342te, VMH HC00342te
MetaNetX MNXR158082
